One subsystem of iCBG21FR (BioModels MODEL2102050001), a genome-scale metabolic model of Corynebacterium glutamicum ATCC 13032: 17 reactions and 21 genes.

reaction | equation | compartment | EC | gene rule | PMID
Oxoglutarate dehydrogenase (dihydrolipoamide S-succinyltransferase) | S Succinyldihydrolipoamide + CoA => Dihydrolipoamide + Succinyl-CoA | cytosol | 2.3.1.61 | lcl_NC_006958_1_prot_WP_011014958_1_2098 | -
Pyruvate dehydrogenase (dihydrolipoamide dehydrogenase) reversible | NAD+ + Dihydrolipoamide => NADH + Lipoamide + H+ | cytosol | 1.8.1.4, 1.8.1.- | lcl_NC_006958_1_prot_WP_011013602_1_357 or lcl_NC_006958_1_prot_WP_011013815_1_665 | -
Pyruvate dehydrogenase (lipoamide) | Pyruvate + Lipoamide + H+ => CO2 + S-Acetyldihydrolipoamide | cytosol | 1.2.4.1 | lcl_NC_006958_1_prot_WP_011013602_1_357 | -
Succinyl-CoA:acetate CoA transferase | Acetate + Succinyl-CoA <=> Acetyl-CoA + Succinate | cytosol | 2.8.3.18 | lcl_NC_006958_1_prot_WP_011015219_1_2448 | -
Citrate synthase | Acetyl-CoA + H2O + Oxaloacetate => H+ + Citrate + CoA | cytosol | 2.3.3.16, 2.3.3.1, 2.3.3.3 | lcl_NC_006958_1_prot_WP_011013823_1_673 or lcl_NC_006958_1_prot_WP_011013914_1_806 | -
Fumarate reductase / succinate dehydrogenase (irreversible) (periplasmic, membrane potential dissipating) | Menaquinone 8 [cytosol] + 2 H+ [periplasm] + Succinate [cytosol] => Menaquinol 8 [cytosol] + Fumarate [cytosol] + 2 H+ [cytosol] | several | - | lcl_NC_006958_1_prot_WP_003855465_1_361 and lcl_NC_006958_1_prot_WP_011013606_1_362 and lcl_NC_006958_1_prot_WP_011013607_1_363 | -
Fumarase | H2O + Fumarate <=> L-Malate | cytosol | 4.2.1.2 | lcl_NC_006958_1_prot_WP_003856814_1_978 | -
(S)-Malate:(acceptor) oxidoreductase | L-Malate + FAD => Oxaloacetate + FADH2 | cytosol | 1.1.5.4 | lcl_NC_006958_1_prot_WP_011014814_1_1899 | -
Malate dehydrogenase | L-Malate + NAD+ <=> NADH + Oxaloacetate + H+ | cytosol | 1.1.1.299, 1.1.1.37 | lcl_NC_006958_1_prot_WP_011013798_1_638 or lcl_NC_006958_1_prot_WP_011015079_1_2263 | -
Phosphoenolpyruvate carboxykinase (GTP) | GTP + Oxaloacetate => GDP + Phosphoenolpyruvate + CO2 | cytosol | 4.1.1.32 | lcl_NC_006958_1_prot_WP_011015446_1_2735 | -
Phosphoenolpyruvate carboxykinase | ATP + Oxaloacetate => Phosphoenolpyruvate + CO2 + ADP | cytosol | 4.1.1.49 | lcl_NC_006958_1_prot_WP_011015446_1_2735 | -
Malate dehydrogenase (menaquinone 8 as acceptor) | Menaquinone 8 + L-Malate => Menaquinol 8 + Oxaloacetate | cytosol | - | lcl_NC_006958_1_prot_WP_011014814_1_1899 | -
Propanoyl-CoA: succinate CoA-transferase | Propanoyl-CoA + Succinate => Propionate (n-C3:0) + Succinyl-CoA | cytosol | 2.8.3.1 | lcl_NC_006958_1_prot_WP_011015219_1_2448 | -
Succinyl-CoA synthetase (ADP-forming) | ATP + CoA + Succinate <=> Succinyl-CoA + ADP + Phosphate | cytosol | 6.2.1.5 | lcl_NC_006958_1_prot_WP_003863158_1_2444 and lcl_NC_006958_1_prot_WP_011265968_1_2445 | -
Isocitrate dehydrogenase (NADP) | Isocitrate + NADP+ <=> 2-Oxoglutarate + NADPH + CO2 | cytosol | 1.1.1.42 | lcl_NC_006958_1_prot_WP_011013800_1_641 | -
Pyruvate carboxylase | Pyruvate + ATP + Bicarbonate => Phosphate + Oxaloacetate + H+ + ADP | cytosol | 6.4.1.1 | lcl_NC_006958_1_prot_WP_011013816_1_666 or lcl_NC_006958_1_prot_WP_011014744_1_1804 | -
Pyruvate dehydrogenase | Pyruvate + NAD+ + CoA => NADH + Acetyl-CoA + CO2 | cytosol | 1.2.1.51, 1.8.1.4, 1.2.4.1, 1.2.1.-, 2.3.1.12 | lcl_NC_006958_1_prot_WP_042383473_1_2879 or (lcl_NC_006958_1_prot_WP_011014958_1_2098 and lcl_NC_006958_1_prot_WP_011014985_1_2132) or (lcl_NC_006958_1_prot_WP_011013602_1_357 and lcl_NC_006958_1_prot_WP_011014958_1_2098 and lcl_NC_006958_1_prot_WP_011014985_1_2132) | -

Genes: lcl_NC_006958_1_prot_WP_011014958_1_2098, lcl_NC_006958_1_prot_WP_011013823_1_673, lcl_NC_006958_1_prot_WP_011013914_1_806, lcl_NC_006958_1_prot_WP_011014814_1_1899, lcl_NC_006958_1_prot_WP_003855465_1_361, lcl_NC_006958_1_prot_WP_011013606_1_362, lcl_NC_006958_1_prot_WP_011013607_1_363, lcl_NC_006958_1_prot_WP_003856814_1_978, lcl_NC_006958_1_prot_WP_011013800_1_641, lcl_NC_006958_1_prot_WP_011013798_1_638, lcl_NC_006958_1_prot_WP_011015079_1_2263, lcl_NC_006958_1_prot_WP_011013816_1_666, lcl_NC_006958_1_prot_WP_011014744_1_1804, lcl_NC_006958_1_prot_WP_042383473_1_2879, lcl_NC_006958_1_prot_WP_011014985_1_2132, lcl_NC_006958_1_prot_WP_011013602_1_357, lcl_NC_006958_1_prot_WP_011013815_1_665, lcl_NC_006958_1_prot_WP_011015446_1_2735, lcl_NC_006958_1_prot_WP_011015219_1_2448, lcl_NC_006958_1_prot_WP_003863158_1_2444, lcl_NC_006958_1_prot_WP_011265968_1_2445

Subsystem: G cgb00020